Inositol phosphate metabolism (KEGG pathway; reactions matched in BKMS-react)

- inositol-phosphate phosphatase (EC 3.1.3.25) [Homo sapiens IMPA1, IMPA2; Mus musculus Impa1, Impa2; Saccharomyces cerevisiae S288C INM1, INM2; Escherichia coli K-12 suhB; Arabidopsis thaliana HISN7, IMPL1, VTC4; Bacillus subtilis subsp. subtilis str. 168 suhB]; 4-phytase (EC 3.1.3.26); multiple inositol-polyphosphate phosphatase (EC 3.1.3.62) [Homo sapiens MINPP1; Mus musculus Minpp1]: myo-inositol hexakisphosphate + H2O = 1D-myo-inositol 1,2,3,5,6-pentakisphosphate + phosphate
   note: natural substrates
   ids: KEGG R03372; MetaCyc RXN-10940,RXN-7241; BRENDA BR11740,BS391762
- glucose-1-phosphatase (EC 3.1.3.10) [Escherichia coli K-12 agp, yihX]; 4-phytase (EC 3.1.3.26); multiple inositol-polyphosphate phosphatase (EC 3.1.3.62) [Homo sapiens MINPP1; Mus musculus Minpp1]; 5-phytase (EC 3.1.3.72); 3-phytase (EC 3.1.3.8) [Bacillus subtilis subsp. subtilis str. 168 phy]: myo-inositol hexakisphosphate + H2O = 1D-myo-inositol 1,2,4,5,6-pentakisphosphate + phosphate
   note: natural substrates
   ids: KEGG R03371,R07584; MetaCyc RXN-10943,RXN-7920,RXN0-1001; SABIO-RK 3177; BRENDA BR12745,BS415686,BS430425
- triose-phosphate isomerase (EC 5.3.1.1) [Homo sapiens TPI1; Mus musculus Tpi1; Saccharomyces cerevisiae S288C TPI1; Escherichia coli K-12 tpiA; Arabidopsis thaliana TIM, CTIMC; Bacillus subtilis subsp. subtilis str. 168 tpiA]: D-Glyceraldehyde 3-phosphate = glycerone phosphate
   note: natural substrates
   ids: KEGG R01015; MetaCyc TRIOSEPISOMERIZATION-RXN; SABIO-RK 4; BRENDA BR219
- fructose-bisphosphatase (EC 3.1.3.11) [Homo sapiens FBP1, FBP2; Mus musculus Fbp1, Fbp2; Saccharomyces cerevisiae S288C FBP1; Escherichia coli K-12 fbp, yggF, glpX; Arabidopsis thaliana CFBP1, CYFBP; Bacillus subtilis subsp. subtilis str. 168 fbp, glpX]; acid phosphatase (EC 3.1.3.2) [Homo sapiens ACP7, ACP5, ACP1, ACP2, ACP3; Mus musculus Acp7, Acp5, Acp1, Acp2, Acp3; Saccharomyces cerevisiae S288C PHO3, PHO5, PHO11, PHO12, DIA3, LTP1; Escherichia coli K-12 aphA; Arabidopsis thaliana PAP10, PAP11, PAP12, PAP13, PAP15, PAP17, PAP18, PAP19, PAP20, PAP21, PAP22, PAP23]; sugar-phosphatase (EC 3.1.3.23) [Escherichia coli K-12 hxpA, hxpB, ybiV, yidA, yigL; Bacillus subtilis subsp. subtilis str. 168 araL]; inositol-phosphate phosphatase (EC 3.1.3.25) [Homo sapiens IMPA1, IMPA2; Mus musculus Impa1, Impa2; Saccharomyces cerevisiae S288C INM1, INM2; Escherichia coli K-12 suhB; Arabidopsis thaliana HISN7, IMPL1, VTC4; Bacillus subtilis subsp. subtilis str. 168 suhB]; 4-phytase (EC 3.1.3.26); inositol-1,4-bisphosphate 1-phosphatase (EC 3.1.3.57) [Homo sapiens BPNT1, INPP1; Mus musculus Bpnt1, Inpp1; Arabidopsis thaliana SAL1, SAL2, SAL3, SAL4]; L-galactose 1-phosphate phosphatase (EC 3.1.3.93) [Arabidopsis thaliana HISN7, VTC4]: myo-inositol phosphate + H2O = myo-inositol + phosphate
   note: Acts on five of the six isomers of myo-inositol phosphate, all except myo-inositol 2-phosphate, but does not act on myo-inositol bearing more than one phosphate group. It also acts on adenosine 2'-phosphate (but not the 3'- or 5'- phosphates), sn-glycerol 3-phosphate and glycerol 2-phosphate. Two isoforms are known |CITS: [9322233]|.; natural substrates
   ids: KEGG R01185,R01187,R07343; MetaCyc MYO-INOSITOL-1OR-4-MONOPHOSPHATASE-RXN,RXN0-5408; SABIO-RK 1422,1424,9216; BRENDA BR26031
- inositol-3-phosphate synthase (EC 5.5.1.4) [Homo sapiens ISYNA1; Mus musculus Isyna1; Saccharomyces cerevisiae S288C INO1; Arabidopsis thaliana IPS1, IPS2, IPS3]: D-glucose 6-phosphate = 1D-myo-inositol 3-phosphate
   note: natural substrates
   ids: KEGG R07324; MetaCyc MYO-INOSITOL-1-PHOSPHATE-SYNTHASE-RXN; SABIO-RK 1181; BRENDA BR262
-  (EC 1.2.1); malonate-semialdehyde dehydrogenase (acetylating) (EC 1.2.1.18): 3-oxopropanoate + CoA + NADP+ = acetyl-CoA + CO2 + NADPH + H+
   note: NAD+ (see R00705); natural substrates
   ids: KEGG R00706; MetaCyc 1.2.1.18-RXN,RXN-9958; BRENDA BR29389
- malonate-semialdehyde dehydrogenase (acetylating) (EC 1.2.1.18); methylmalonate-semialdehyde dehydrogenase (CoA-acylating) (EC 1.2.1.27) [Homo sapiens ALDH6A1; Mus musculus Aldh6a1; Arabidopsis thaliana ALDH6B2; Bacillus subtilis subsp. subtilis str. 168 iolA]: 3-oxopropanoate + CoA + NAD+ = acetyl-CoA + CO2 + NADH + H+
   note: NADP+ (ec 1.2.1.18, see R00706); natural substrates
   ids: KEGG R00705; MetaCyc RXN-2902,RXN-9958_WOP; SABIO-RK 1081; BRENDA BR29389_WOP
- 5-dehydro-2-deoxyphosphogluconate aldolase (EC 4.1.2.29) [Bacillus subtilis subsp. subtilis str. 168 iolJ]: 5-dehydro-2-deoxy-D-gluconate 6-phosphate = glycerone phosphate + malonate semialdehyde
   note: Ref: 1. Microbiology(1994) vol.140 2289-2298   Ref: 2. J Biol Chem. (1971) 246(18):5662-75; natural substrates
   ids: KEGG R05378; MetaCyc 4.1.2.29-RXN; BRENDA BR361
- 1-phosphatidylinositol-5-phosphate 4-kinase (EC 2.7.1.149) [Homo sapiens PIP4K2A, PIP4K2B, PIP4K2C; Mus musculus Pip4k2a, Pip4k2b, Pip4k2c]; 1-phosphatidylinositol-4-phosphate 5-kinase (EC 2.7.1.68) [Homo sapiens PIP5K1A, PIP5K1B, PIP5K1C; Mus musculus Pip5k1a, Pip5k1b, Pip5k1c; Saccharomyces cerevisiae S288C MSS4; Arabidopsis thaliana PIP5K1, PIP5K2, PIP5K3, PIP5K4, PIP5K5, PIP5K6, PIP5K7, PIP5K8, PIP5K9, PIP5K10, PIP5K11]: ATP + 1-phosphatidyl-1D-myo-inositol 5-phosphate = ADP + 1-phosphatidyl-1D-myo-inositol 4,5-bisphosphate
   note: natural substrates
   ids: KEGG R05803; MetaCyc 2.7.1.149-RXN; SABIO-RK 5394; BRENDA BR36935
- inositol 1-methyltransferase (EC 2.1.1.40): S-adenosyl-L-methionine + myo-inositol = S-adenosyl-L-homocysteine + 1D-1-O-methyl-myo-inositol
   note: formerly called "myo-Inositol 3-O-methyltransferase" on old nomenclature system of inositol numbering; natural substrates
   ids: KEGG R01188; MetaCyc MYO-INOSITOL-3-O-METHYLTRANSFERASE-RXN; SABIO-RK 1425; BRENDA BR43896
- inositol 3-methyltransferase (EC 2.1.1.39): S-adenosyl-L-methionine + myo-inositol = S-adenosyl-L-homocysteine + 1D-3-O-methyl-myo-inositol + H+
   note: formerly called "myo-Inositol 1-O-methyltransferase" on old nomenclature system of inositol numbering; natural substrates
   ids: KEGG R01189; MetaCyc MYO-INOSITOL-1-O-METHYLTRANSFERASE-RXN; SABIO-RK 1426; BRENDA BR47635
- inositol-polyphosphate multikinase (EC 2.7.1.151) [Homo sapiens IPMK; Mus musculus Ipmk; Saccharomyces cerevisiae S288C ARG82; Arabidopsis thaliana IPK2a, IPK2b]; inositol-1,3,4-trisphosphate 5/6-kinase (EC 2.7.1.159) [Homo sapiens ITPK1; Mus musculus Itpk1; Arabidopsis thaliana ITPK1, ITPK2, ITPK3, ITPK4]; inositol-hexakisphosphate 5-kinase (EC 2.7.4.21) [Homo sapiens IP6K1, IP6K3; Mus musculus Ip6k1, Ip6k3; Saccharomyces cerevisiae S288C KCS1]; inositol-tetrakisphosphate 1-kinase (EC 2.7.1.134) [Homo sapiens ITPK1; Mus musculus Itpk1; Arabidopsis thaliana ITPK1, ITPK2, ITPK3]: ATP + 1D-myo-inositol 3,4,5,6-tetrakisphosphate = ADP + 1D-myo-inositol 1,3,4,5,6-pentakisphosphate
   note: This enzyme also phosphorylates Ins(1,4,5)P(3) to Ins(1,3,4,5)P(4), Ins(1,3,4,5)P(4) to Ins(1,3,4,5,6)P(5), and Ins(1,3,4,5,6)P(4) to Ins(PP)P(4), isomer unknown.  The enzyme from the plant Arabidopsis thaliana can also phosphorylate Ins(1,3,4,6)P(4) and Ins(1,2,3,4,6)P(5) at the D-5-position to produce 1,3,4,5,6-pentakisphosphate and inositol hexakisphosphate (InsP(6)), respectively.  Yeast produce InsP(6) from Ins(1,4,5)P(3) by the actions of this enzyme and EC 2.7.1.158.; natural substrates
   ids: KEGG R03479,R05801; MetaCyc 2.7.1.134-RXN,RXN-7162; SABIO-RK 3273,5392; BRENDA BR47746,BR48647
- CDP-diacylglycerol-inositol 3-phosphatidyltransferase (EC 2.7.8.11) [Homo sapiens CDIPT; Mus musculus Cdipt; Saccharomyces cerevisiae S288C PIS1; Arabidopsis thaliana PIS1, PIS2]: CDP-diacylglycerol + myo-inositol = CMP + 1-phosphatidyl-1D-myo-inositol
   note: natural substrates
   ids: KEGG R01802; MetaCyc 2.7.8.11-RXN; SABIO-RK 1888; BRENDA BR48086
- inositol-1,4-bisphosphate 1-phosphatase (EC 3.1.3.57) [Homo sapiens BPNT1, INPP1; Mus musculus Bpnt1, Inpp1; Arabidopsis thaliana SAL1, SAL2, SAL3, SAL4]; 3'(2'),5'-bisphosphate nucleotidase (EC 3.1.3.7) [Homo sapiens BPNT1, BPNT2; Mus musculus Bpnt1, Bpnt2; Saccharomyces cerevisiae S288C MET22; Escherichia coli K-12 cysQ; Arabidopsis thaliana SAL1, SAL2, SAL3, SAL4, AHL, At4g05090; Bacillus subtilis subsp. subtilis str. 168 nrnA]: 1D-myo-inositol 1,4-bisphosphate + H2O = 1D-myo-inositol 4-phosphate + phosphate
   note: natural substrates
   ids: KEGG R03393; MetaCyc 3.1.3.57-RXN; SABIO-RK 3197; BRENDA BR48159
- 3D-(3,5/4)-trihydroxycyclohexane-1,2-dione acylhydrolase (ring-opening) (EC 3.7.1.22) [Bacillus subtilis subsp. subtilis str. 168 iolD]: 3D-3,5/4-trihydroxycyclohexa-1,2-dione + H2O = 5-deoxy-D-glucuronate
   note: natural substrates
   ids: KEGG R08603; MetaCyc RXN-14149; BRENDA BR50997
- inositol-1,4-bisphosphate 1-phosphatase (EC 3.1.3.57) [Homo sapiens BPNT1, INPP1; Mus musculus Bpnt1, Inpp1; Arabidopsis thaliana SAL1, SAL2, SAL3, SAL4]; phosphatidylinositol-3,4-bisphosphate 4-phosphatase (EC 3.1.3.66) [Homo sapiens INPP4A, INPP4B; Mus musculus Inpp4a, Inpp4b]; 3'(2'),5'-bisphosphate nucleotidase (EC 3.1.3.7) [Homo sapiens BPNT1, BPNT2; Mus musculus Bpnt1, Bpnt2; Saccharomyces cerevisiae S288C MET22; Escherichia coli K-12 cysQ; Arabidopsis thaliana SAL1, SAL2, SAL3, SAL4, AHL, At4g05090; Bacillus subtilis subsp. subtilis str. 168 nrnA]: D-myo-inositol 1,3,4-trisphosphate + H2O = D-myo-inositol 3,4-bisphosphate + phosphate
   note: natural substrates
   ids: KEGG R03427; MetaCyc RXN-10939; SABIO-RK 3224; BRENDA BS360889
- multiple inositol-polyphosphate phosphatase (EC 3.1.3.62) [Homo sapiens MINPP1; Mus musculus Minpp1]; phosphatidylinositol-3,4,5-trisphosphate 3-phosphatase (EC 3.1.3.67) [Homo sapiens PTEN, PTPRQ, TPTE2; Mus musculus Pten, Ptprq; Saccharomyces cerevisiae S288C TEP1; Arabidopsis thaliana PTEN1, PTEN2A, PTEN2B]: D-myo-inositol 1,3,4,5-tetrakisphosphate + H2O = D-myo-inositol 1,4,5-trisphosphate + phosphate
   note: natural substrates
   ids: KEGG R03434; MetaCyc 3.1.3.62-RXN; SABIO-RK 12172; BRENDA BS360944
- acid phosphatase (EC 3.1.3.2) [Homo sapiens ACP7, ACP5, ACP1, ACP2, ACP3; Mus musculus Acp7, Acp5, Acp1, Acp2, Acp3; Saccharomyces cerevisiae S288C PHO3, PHO5, PHO11, PHO12, DIA3, LTP1; Escherichia coli K-12 aphA; Arabidopsis thaliana PAP10, PAP11, PAP12, PAP13, PAP15, PAP17, PAP18, PAP19, PAP20, PAP21, PAP22, PAP23]; inositol-phosphate phosphatase (EC 3.1.3.25) [Homo sapiens IMPA1, IMPA2; Mus musculus Impa1, Impa2; Saccharomyces cerevisiae S288C INM1, INM2; Escherichia coli K-12 suhB; Arabidopsis thaliana HISN7, IMPL1, VTC4; Bacillus subtilis subsp. subtilis str. 168 suhB]: myo-inositol 4-phosphate + H2O = myo-inositol + phosphate
   note: Acts on five of the six isomers of myo-inositol phosphate, all except myo-inositol 2-phosphate, but does not act on myo-inositol bearing more than one phosphate group. It also acts on adenosine 2'-phosphate (but not the 3'- or 5'- phosphates), sn-glycerol 3-phosphate and glycerol 2-phosphate. Two isoforms are known |CITS: [9322233]|.; natural substrates
   ids: KEGG R01186; MetaCyc RXN-10952,RXN-10954; SABIO-RK 1423; BRENDA BS364540
- phosphatidylinositol diacylglycerol-lyase (EC 4.6.1.13); phosphoinositide phospholipase C (EC 3.1.4.11) [Homo sapiens PLCB1, PLCB2, PLCB3, PLCB4, PLCD1, PLCD3, PLCD4, PLCE1, PLCG1, PLCG2, PLCH1, PLCH2; Mus musculus Plcb1, Plcb2, Plcb3, Plcd1, Plcd3, Plcd4, Plce1, Plcg1, Plcg2, Plch1, Plch2, Plcz1; Saccharomyces cerevisiae S288C PLC1; Arabidopsis thaliana PLC1, PLC2, PLC3, PLC4, PLC5, PLC6, PLC7, PLC8, PLC9]; phospholipase C (EC 3.1.4.3) [Homo sapiens SMPD1, PHOSPHO1, SGMS1, SGMS2; Mus musculus Smpd1, Phospho1, Sgms1, Sgms2; Arabidopsis thaliana NPC4, NPC5]; glycosylphosphatidylinositol phospholipase D (EC 3.1.4.50) [Homo sapiens GPLD1; Mus musculus Gpld1]: phosphatidylinositol + H2O = myo-inositol 1-phosphate + diacylglycerol
   note: natural substrates
   ids: KEGG R03332; MetaCyc RXN-16261; SABIO-RK 12284; BRENDA BS364604
- phosphatidylinositol-3-phosphatase (EC 3.1.3.64) [Homo sapiens MTMR7, SACM1L; Mus musculus Mtmr7, Sacm1l; Saccharomyces cerevisiae S288C SAC1, YMR1; Arabidopsis thaliana MTM1, MTM2, SAC1]: inositol 1,3-bisphosphate + H2O = inositol 1-phosphate + phosphate
   note: natural substrates
   ids: KEGG R03330; SABIO-RK 3140; BRENDA BS360962
- apiose 1-reductase (EC 1.1.1.114); inositol 2-dehydrogenase (EC 1.1.1.18) [Bacillus subtilis subsp. subtilis str. 168 iolG]: myo-inositol + NAD+ = 2,4,6/3,5-pentahydroxycyclohexanone + NADH + H+
   note: natural substrates
   ids: KEGG R01183; MetaCyc MYO-INOSITOL-2-DEHYDROGENASE-RXN; SABIO-RK 1420; BRENDA BR36703,BS187060
- inositol 3-kinase (EC 2.7.1.64) [Arabidopsis thaliana At5g58730]: ATP + myo-inositol = ADP + 1D-myo-inositol 3-phosphate
   note: also called "ATP:myo-inositol 1-phosphotransferase" on old nomenclature system of inositol numbering; natural substrates
   ids: KEGG R07279; MetaCyc MYO-INOSITOL-1-KINASE-RXN; BRENDA BR47388
- inositol oxygenase (EC 1.13.99.1) [Homo sapiens MIOX; Mus musculus Miox; Arabidopsis thaliana MIOX1, MIOX2, MIOX4, MIOX5]: myo-Inositol + O2 = D-glucuronate + H2O
   note: natural substrates
   ids: KEGG R01184; BRENDA BR570
- inositol-phosphate phosphatase (EC 3.1.3.25) [Homo sapiens IMPA1, IMPA2; Mus musculus Impa1, Impa2; Saccharomyces cerevisiae S288C INM1, INM2; Escherichia coli K-12 suhB; Arabidopsis thaliana HISN7, IMPL1, VTC4; Bacillus subtilis subsp. subtilis str. 168 suhB]; phosphoinositide 5-phosphatase (EC 3.1.3.36) [Homo sapiens FIG4, INPP5B, INPP5E, INPP5K, OCRL, INPP5J, INPP5D, SYNJ1, SYNJ2; Mus musculus Fig4, Inpp5b, Inpp5e, Inpp5k, Ocrl, Inpp5j, Ptprq, Inpp5d, Synj1, Synj2; Saccharomyces cerevisiae S288C INP51, INP52, INP53, INP54; Arabidopsis thaliana IP5P3, IP5P6, IP5P7, IP5P9, IP5P11, IP5P14, IP5P15]; inositol-polyphosphate 5-phosphatase (EC 3.1.3.56) [Homo sapiens INPP5A, INPP5B, INPP5K, OCRL, INPP5J, INPP5D; Mus musculus Inpp5a, Inpp5b, Inpp5k, Ocrl, Inpp5j, Inpp5d; Arabidopsis thaliana IP5P1, IP5P2, IP5P12, IP5P13]; phosphatidylinositol-3,4,5-trisphosphate 3-phosphatase (EC 3.1.3.67) [Homo sapiens PTEN, PTPRQ, TPTE2; Mus musculus Pten, Ptprq; Saccharomyces cerevisiae S288C TEP1; Arabidopsis thaliana PTEN1, PTEN2A, PTEN2B]: 1-phosphatidyl-1D-myo-inositol 4,5-bisphosphate + H2O = 1-phosphatidyl-1D-myo-inositol 4-phosphate + phosphate
   note: natural substrates
   ids: KEGG R04404; MetaCyc PHOSPHATIDYLINOSITOL-BISPHOSPHATASE-RXN; SABIO-RK 4095; BRENDA BR15939
- inositol-polyphosphate multikinase (EC 2.7.1.151) [Homo sapiens IPMK; Mus musculus Ipmk; Saccharomyces cerevisiae S288C ARG82; Arabidopsis thaliana IPK2a, IPK2b]; phosphatidylinositol-4,5-bisphosphate 3-kinase (EC 2.7.1.153) [Homo sapiens IPMK, PIK3C2A, PIK3CA, PIK3CB, PIK3CD, PIK3CG; Mus musculus Ipmk, Pik3c2a, Pik3ca, Pik3cb, Pik3cd, Pik3cg]; phosphatidylinositol 3-kinase (EC 2.7.1.137) [Homo sapiens PIK3C2A, PIK3C2B, PIK3C2G, PIK3C3, PIK3CA, PIK3CD, PIK3CG; Mus musculus Pik3c2a, Pik3c2g, Pik3c3, Pik3ca, Pik3cd, Pik3cg; Saccharomyces cerevisiae S288C VPS34; Arabidopsis thaliana VPS34]: ATP + 1-phosphatidyl-1D-myo-inositol 4,5-bisphosphate = ADP + 1-phosphatidyl-1D-myo-inositol 3,4,5-trisphosphate
   note: natural substrates
   ids: KEGG R04545; MetaCyc 2.7.1.153-RXN; SABIO-RK 4221; BRENDA BR36945
- phosphoinositide phospholipase C (EC 3.1.4.11) [Homo sapiens PLCB1, PLCB2, PLCB3, PLCB4, PLCD1, PLCD3, PLCD4, PLCE1, PLCG1, PLCG2, PLCH1, PLCH2; Mus musculus Plcb1, Plcb2, Plcb3, Plcd1, Plcd3, Plcd4, Plce1, Plcg1, Plcg2, Plch1, Plch2, Plcz1; Saccharomyces cerevisiae S288C PLC1; Arabidopsis thaliana PLC1, PLC2, PLC3, PLC4, PLC5, PLC6, PLC7, PLC8, PLC9]; phospholipase C (EC 3.1.4.3) [Homo sapiens SMPD1, PHOSPHO1, SGMS1, SGMS2; Mus musculus Smpd1, Phospho1, Sgms1, Sgms2; Arabidopsis thaliana NPC4, NPC5]: 1-phosphatidyl-1D-myo-inositol 4,5-bisphosphate + H2O = 1D-myo-inositol 1,4,5-trisphosphate + diacylglycerol
   note: natural substrates
   ids: KEGG R03435; MetaCyc 3.1.4.11-RXN; SABIO-RK 3231; BRENDA BR48403
- inositol-polyphosphate multikinase (EC 2.7.1.151) [Homo sapiens IPMK; Mus musculus Ipmk; Saccharomyces cerevisiae S288C ARG82; Arabidopsis thaliana IPK2a, IPK2b]; inositol-pentakisphosphate 2-kinase (EC 2.7.1.158) [Homo sapiens IPPK; Mus musculus Ippk; Saccharomyces cerevisiae S288C IPK1; Arabidopsis thaliana IPK1]: ATP + 1D-myo-inositol 1,3,4,5,6-pentakisphosphate = ADP + 1D-myo-inositol hexakisphosphate
   note: natural substrates
   ids: KEGG R05202; MetaCyc RXN-7163; SABIO-RK 4813; BRENDA BR48674
- phosphatidylinositol 3-kinase (EC 2.7.1.137) [Homo sapiens PIK3C2A, PIK3C2B, PIK3C2G, PIK3C3, PIK3CA, PIK3CD, PIK3CG; Mus musculus Pik3c2a, Pik3c2g, Pik3c3, Pik3ca, Pik3cd, Pik3cg; Saccharomyces cerevisiae S288C VPS34; Arabidopsis thaliana VPS34]; 1-phosphatidylinositol-3-phosphate 5-kinase (EC 2.7.1.150) [Homo sapiens PIKFYVE; Mus musculus Pikfyve; Saccharomyces cerevisiae S288C FAB1; Arabidopsis thaliana FAB1A, FAB1B, FAB1C, FAB1D]; phosphatidylinositol-4,5-bisphosphate 3-kinase (EC 2.7.1.153) [Homo sapiens IPMK, PIK3C2A, PIK3CA, PIK3CB, PIK3CD, PIK3CG; Mus musculus Ipmk, Pik3c2a, Pik3ca, Pik3cb, Pik3cd, Pik3cg]; phosphatidylinositol-4-phosphate 3-kinase (EC 2.7.1.154) [Homo sapiens PIK3C2A, PIK3C2B, PIK3C2G, PIK3CG; Mus musculus Pik3c2a, Pik3c2g, Pik3cg]: ATP + 1-phosphatidyl-1D-myo-inositol = ADP + 1-phosphatidyl-1D-myo-inositol 3-phosphate
   note: natural substrates
   ids: KEGG R03362; MetaCyc 1-PHOSPHATIDYLINOSITOL-3-KINASE-RXN; SABIO-RK 3169; BRENDA BR47749,BS379206
- 1-phosphatidylinositol 4-kinase (EC 2.7.1.67) [Homo sapiens PI4K2A, PI4K2B, PI4KA, PI4KB; Mus musculus Pi4k2a, Pi4k2b, Pi4ka, Pi4kb; Saccharomyces cerevisiae S288C LSB6, PIK1, STT4, TOR2; Arabidopsis thaliana PI4KA1, PI4KA2, PI4KB1, PI4KB2, PI4KG1, PI4KG2, PI4KG3, PI4KG4, PI4KG5, PI4KG6, PI4KG7, PI4KG8]: ATP + 1-phosphatidyl-1D-myo-inositol = ADP + 1-phosphatidyl-1D-myo-inositol 4-phosphate
   note: natural substrates
   ids: KEGG R03361; MetaCyc 1-PHOSPHATIDYLINOSITOL-KINASE-RXN; SABIO-RK 3168; BRENDA BR47794
- 5-deoxy-glucuronate isomerase (EC 5.3.1.30) [Bacillus subtilis subsp. subtilis str. 168 iolB]: 5-deoxy-D-glucuronate = 5-dehydro-2-deoxy-D-gluconate
   note: natural substrates
   ids: KEGG R08503; MetaCyc RXN-14150; BRENDA BR51006
- phosphatidylinositol-3,4-bisphosphate 4-phosphatase (EC 3.1.3.66) [Homo sapiens INPP4A, INPP4B; Mus musculus Inpp4a, Inpp4b]: D-myo-Inositol 3,4-bisphosphate + H2O <=> 1D-myo-Inositol 3-phosphate + Orthophosphate
   note: natural substrates
   ids: KEGG R04372; MetaCyc RXN-10960
- phosphoinositide 5-phosphatase (EC 3.1.3.36) [Homo sapiens FIG4, INPP5B, INPP5E, INPP5K, OCRL, INPP5J, INPP5D, SYNJ1, SYNJ2; Mus musculus Fig4, Inpp5b, Inpp5e, Inpp5k, Ocrl, Inpp5j, Ptprq, Inpp5d, Synj1, Synj2; Saccharomyces cerevisiae S288C INP51, INP52, INP53, INP54; Arabidopsis thaliana IP5P3, IP5P6, IP5P7, IP5P9, IP5P11, IP5P14, IP5P15]; inositol-polyphosphate 5-phosphatase (EC 3.1.3.56) [Homo sapiens INPP5A, INPP5B, INPP5K, OCRL, INPP5J, INPP5D; Mus musculus Inpp5a, Inpp5b, Inpp5k, Ocrl, Inpp5j, Inpp5d; Arabidopsis thaliana IP5P1, IP5P2, IP5P12, IP5P13]: D-myo-inositol 1,4,5-trisphosphate + H2O = D-myo-inositol 1,4-bisphosphate + phosphate
   note: natural substrates
   ids: KEGG R03394; MetaCyc 3.1.3.56-RXN; SABIO-RK 3198; BRENDA BR48156,BS390571
- myo-inosose-2 dehydratase (EC 4.2.1.44) [Bacillus subtilis subsp. subtilis str. 168 iolE]; no enzyme assigned: 2,4,6/3,5-Pentahydroxycyclohexanone = 3,5/4-trihydroxycyclohexa-1,2-dione + H2O
   note: genes:iolE; natural substrates
   ids: KEGG R02782,R05659; MetaCyc MYO-INOSOSE-2-DEHYDRATASE-RXN; BRENDA BR423,BS1987
- phosphatidylinositol-4,5-bisphosphate 3-kinase (EC 2.7.1.153) [Homo sapiens IPMK, PIK3C2A, PIK3CA, PIK3CB, PIK3CD, PIK3CG; Mus musculus Ipmk, Pik3c2a, Pik3ca, Pik3cb, Pik3cd, Pik3cg]; phosphatidylinositol-4-phosphate 3-kinase (EC 2.7.1.154) [Homo sapiens PIK3C2A, PIK3C2B, PIK3C2G, PIK3CG; Mus musculus Pik3c2a, Pik3c2g, Pik3cg]; 1-phosphatidylinositol-4-phosphate 5-kinase (EC 2.7.1.68) [Homo sapiens PIP5K1A, PIP5K1B, PIP5K1C; Mus musculus Pip5k1a, Pip5k1b, Pip5k1c; Saccharomyces cerevisiae S288C MSS4; Arabidopsis thaliana PIP5K1, PIP5K2, PIP5K3, PIP5K4, PIP5K5, PIP5K6, PIP5K7, PIP5K8, PIP5K9, PIP5K10, PIP5K11]; 1-phosphatidylinositol-5-phosphate 4-kinase (EC 2.7.1.149) [Homo sapiens PIP4K2A, PIP4K2B, PIP4K2C; Mus musculus Pip4k2a, Pip4k2b, Pip4k2c]: ATP + 1-phosphatidyl-1D-myo-inositol 4-phosphate = ADP + 1-phosphatidyl-1D-myo-inositol 4,5-bisphosphate
   note: natural substrates
   ids: KEGG R03469; MetaCyc 2.7.1.68-RXN; SABIO-RK 3263; BRENDA BR47795
- phosphatidylinositol 3-kinase (EC 2.7.1.137) [Homo sapiens PIK3C2A, PIK3C2B, PIK3C2G, PIK3C3, PIK3CA, PIK3CD, PIK3CG; Mus musculus Pik3c2a, Pik3c2g, Pik3c3, Pik3ca, Pik3cd, Pik3cg; Saccharomyces cerevisiae S288C VPS34; Arabidopsis thaliana VPS34]; phosphatidylinositol-4-phosphate 3-kinase (EC 2.7.1.154) [Homo sapiens PIK3C2A, PIK3C2B, PIK3C2G, PIK3CG; Mus musculus Pik3c2a, Pik3c2g, Pik3cg]: ATP + 1-phosphatidyl-1D-myo-inositol 4-phosphate = ADP + 1-phosphatidyl-1D-myo-inositol 3,4-bisphosphate
   note: natural substrates
   ids: KEGG R05795; MetaCyc 2.7.1.154-RXN; SABIO-RK 5386; BRENDA BR48060,BS357262
- phosphoinositide 5-phosphatase (EC 3.1.3.36) [Homo sapiens FIG4, INPP5B, INPP5E, INPP5K, OCRL, INPP5J, INPP5D, SYNJ1, SYNJ2; Mus musculus Fig4, Inpp5b, Inpp5e, Inpp5k, Ocrl, Inpp5j, Ptprq, Inpp5d, Synj1, Synj2; Saccharomyces cerevisiae S288C INP51, INP52, INP53, INP54; Arabidopsis thaliana IP5P3, IP5P6, IP5P7, IP5P9, IP5P11, IP5P14, IP5P15]; phosphatidylinositol-3,4,5-trisphosphate 3-phosphatase (EC 3.1.3.67) [Homo sapiens PTEN, PTPRQ, TPTE2; Mus musculus Pten, Ptprq; Saccharomyces cerevisiae S288C TEP1; Arabidopsis thaliana PTEN1, PTEN2A, PTEN2B]: 1-phosphatidyl-1D-myo-inositol 3,4,5-trisphosphate + H2O = 1-phosphatidyl-1D-myo-inositol 4,5-bisphosphate + phosphate
   note: natural substrates
   ids: KEGG R04513; MetaCyc 3.1.3.67-RXN; SABIO-RK 4192; BRENDA BR2608
- inositol-polyphosphate multikinase (EC 2.7.1.151) [Homo sapiens IPMK; Mus musculus Ipmk; Saccharomyces cerevisiae S288C ARG82; Arabidopsis thaliana IPK2a, IPK2b]: ATP + 1D-myo-inositol 1,4,5-trisphosphate = ADP + 1D-myo-inositol 1,4,5,6-tetrakisphosphate
   note: This enzyme also phosphorylates Ins(1,4,5)P(3) to Ins(1,3,4,5)P(4), Ins(1,3,4,5)P(4) to Ins(1,3,4,5,6)P(5), and Ins(1,3,4,5,6)P(4) to Ins(PP)P(4), isomer unknown.  The enzyme from the plant Arabidopsis thaliana can also phosphorylate Ins(1,3,4,6)P(4) and Ins(1,2,3,4,6)P(5) at the D-5-position to produce 1,3,4,5,6-pentakisphosphate and inositol hexakisphosphate (InsP(6)), respectively.  Yeast produce InsP(6) from Ins(1,4,5)P(3) by the actions of this enzyme and EC 2.7.1.158.  This enzyme also phosphorylates   Ins(1,4,5)P3 to Ins(1,3,4,5)P4,   Ins(1,4,5,6)P4 to Ins(1,3,4,5,6)P5,   Ins(1,3,4,5)P4 to Ins(1,3,4,5,6)P5, and   Ins(1,3,4,5,6)P4 to Ins(PP)P4, isomer unknown.; natural substrates
   ids: KEGG R05800; MetaCyc 2.7.1.151-RXN; SABIO-RK 5391; BRENDA BR36943
- inositol-polyphosphate multikinase (EC 2.7.1.151) [Homo sapiens IPMK; Mus musculus Ipmk; Saccharomyces cerevisiae S288C ARG82; Arabidopsis thaliana IPK2a, IPK2b]; inositol-trisphosphate 3-kinase (EC 2.7.1.127) [Homo sapiens ITPKA, ITPKB, ITPKC; Mus musculus Itpka, Itpkc; Saccharomyces cerevisiae S288C ARG82]; inositol-tetrakisphosphate 5-kinase (EC 2.7.1.140) [Homo sapiens IPMK; Mus musculus Ipmk; Arabidopsis thaliana IPK2a, IPK2b]: ATP + 1D-myo-inositol 1,4,5-trisphosphate = ADP + 1D-myo-inositol 1,3,4,5-tetrakisphosphate
   note: natural substrates
   ids: KEGG R03433; MetaCyc 2.7.1.127-RXN; SABIO-RK 3229; BRENDA BR47739
- 1-phosphatidylinositol-3-phosphate 5-kinase (EC 2.7.1.150) [Homo sapiens PIKFYVE; Mus musculus Pikfyve; Saccharomyces cerevisiae S288C FAB1; Arabidopsis thaliana FAB1A, FAB1B, FAB1C, FAB1D]: ATP + 1-phosphatidyl-1D-myo-inositol 3-phosphate = ADP + 1-phosphatidyl-1D-myo-inositol 3,5-bisphosphate
   note: natural substrates
   ids: KEGG R05802; MetaCyc 2.7.1.150-RXN; BRENDA BR36942
-  (EC 3.1.3); phosphatidylinositol-3-phosphatase (EC 3.1.3.64) [Homo sapiens MTMR7, SACM1L; Mus musculus Mtmr7, Sacm1l; Saccharomyces cerevisiae S288C SAC1, YMR1; Arabidopsis thaliana MTM1, MTM2, SAC1]; phosphatidylinositol-3,4,5-trisphosphate 3-phosphatase (EC 3.1.3.67) [Homo sapiens PTEN, PTPRQ, TPTE2; Mus musculus Pten, Ptprq; Saccharomyces cerevisiae S288C TEP1; Arabidopsis thaliana PTEN1, PTEN2A, PTEN2B]; phosphatidylinositol-4,5-bisphosphate 4-phosphatase (EC 3.1.3.78) [Homo sapiens PIP4P1, PIP4P2; Mus musculus Pip4p1, Pip4p2]; phosphatidylinositol-3,5-bisphosphate 3-phosphatase (EC 3.1.3.95) [Homo sapiens MTM1, MTMR1, MTMR2, MTMR3, MTMR4, MTMR6, MTMR8, MTMR14, PTPRQ, SYNJ1, SYNJ2; Mus musculus Mtm1, Mtmr1, Mtmr2, Mtmr3, Mtmr4, Mtmr6, Mtmr14, Ptprq, Synj1, Synj2; Arabidopsis thaliana MTM1, MTM2]: 1-phosphatidyl-1D-myo-inositol 3-phosphate + H2O = 1-phosphatidyl-1D-myo-inositol + phosphate
   note: natural substrates
   ids: KEGG R03363; MetaCyc PHOSPHATIDYLINOSITOL-3-PHOSPHATASE-RXN,RXN-10962; SABIO-RK 3170; BRENDA BR48165,BS446021
- no enzyme assigned: 1-Phosphatidyl-1D-myo-inositol 3-phosphate + 2 ATP <=> Phosphatidylinositol-3,4,5-trisphosphate + 2 ADP
   note: multi-step reaction; natural substrates, multi-step reaction
   ids: KEGG R04504
- 5-dehydro-2-deoxygluconokinase (EC 2.7.1.92) [Bacillus subtilis subsp. subtilis str. 168 iolC]: ATP + 5-dehydro-2-deoxy-D-gluconate = ADP + 6-phospho-5-dehydro-2-deoxy-D-gluconate
   note: genes: iolC; natural substrates
   ids: KEGG R05661; MetaCyc 5-DEHYDRO-2-DEOXYGLUCONOKINASE-RXN; BRENDA BR47816
- phosphatidylinositol-3,4-bisphosphate 4-phosphatase (EC 3.1.3.66) [Homo sapiens INPP4A, INPP4B; Mus musculus Inpp4a, Inpp4b]: 1-phosphatidyl-1D-myo-inositol 3,4-bisphosphate + H2O = 1-phosphatidyl-1D-myo-inositol 3-phosphate + phosphate
   note: natural substrates
   ids: KEGG R07299; MetaCyc 3.1.3.66-RXN; BRENDA BR48166,BS415525
- phosphoinositide 5-phosphatase (EC 3.1.3.36) [Homo sapiens FIG4, INPP5B, INPP5E, INPP5K, OCRL, INPP5J, INPP5D, SYNJ1, SYNJ2; Mus musculus Fig4, Inpp5b, Inpp5e, Inpp5k, Ocrl, Inpp5j, Ptprq, Inpp5d, Synj1, Synj2; Saccharomyces cerevisiae S288C INP51, INP52, INP53, INP54; Arabidopsis thaliana IP5P3, IP5P6, IP5P7, IP5P9, IP5P11, IP5P14, IP5P15]; inositol-polyphosphate 5-phosphatase (EC 3.1.3.56) [Homo sapiens INPP5A, INPP5B, INPP5K, OCRL, INPP5J, INPP5D; Mus musculus Inpp5a, Inpp5b, Inpp5k, Ocrl, Inpp5j, Inpp5d; Arabidopsis thaliana IP5P1, IP5P2, IP5P12, IP5P13]: 1D-myo-inositol 1,3,4,5-tetrakisphosphate + H2O = 1D-myo-inositol 1,3,4-trisphosphate + phosphate
   note: natural substrates
   ids: KEGG R03430; MetaCyc RXN-8730; SABIO-RK 3227; BRENDA BR48157
- inositol-1,3,4-trisphosphate 5/6-kinase (EC 2.7.1.159) [Homo sapiens ITPK1; Mus musculus Itpk1; Arabidopsis thaliana ITPK1, ITPK2, ITPK3, ITPK4]; inositol-tetrakisphosphate 1-kinase (EC 2.7.1.134) [Homo sapiens ITPK1; Mus musculus Itpk1; Arabidopsis thaliana ITPK1, ITPK2, ITPK3]: ATP + 1D-myo-inositol 1,3,4-trisphosphate = ADP + 1D-myo-inositol 1,3,4,5-tetrakisphosphate
   note: natural substrates
   ids: KEGG R03428; MetaCyc 2.7.1.139-RXN; SABIO-RK 3225; BRENDA BR48675
- inositol-trisphosphate 3-kinase (EC 2.7.1.127) [Homo sapiens ITPKA, ITPKB, ITPKC; Mus musculus Itpka, Itpkc; Saccharomyces cerevisiae S288C ARG82]; inositol-tetrakisphosphate 1-kinase (EC 2.7.1.134) [Homo sapiens ITPK1; Mus musculus Itpk1; Arabidopsis thaliana ITPK1, ITPK2, ITPK3]; inositol-1,3,4-trisphosphate 5/6-kinase (EC 2.7.1.159) [Homo sapiens ITPK1; Mus musculus Itpk1; Arabidopsis thaliana ITPK1, ITPK2, ITPK3, ITPK4]: ATP + 1D-myo-inositol 1,3,4-trisphosphate = ADP + 1D-myo-inositol 1,3,4,6-tetrakisphosphate
   note: natural substrates
   ids: KEGG R03429; MetaCyc 2.7.1.133-RXN; SABIO-RK 3226; BRENDA BR48676
- inositol-tetrakisphosphate 5-kinase (EC 2.7.1.140) [Homo sapiens IPMK; Mus musculus Ipmk; Arabidopsis thaliana IPK2a, IPK2b]; inositol-polyphosphate multikinase (EC 2.7.1.151) [Homo sapiens IPMK; Mus musculus Ipmk; Saccharomyces cerevisiae S288C ARG82; Arabidopsis thaliana IPK2a, IPK2b]; inositol-1,3,4-trisphosphate 5/6-kinase (EC 2.7.1.159) [Homo sapiens ITPK1; Mus musculus Itpk1; Arabidopsis thaliana ITPK1, ITPK2, ITPK3, ITPK4]: ATP + 1D-myo-inositol 1,3,4,6-tetrakisphosphate = ADP + 1D-myo-inositol 1,3,4,5,6-pentakisphosphate
   note: natural substrates
   ids: KEGG R03478; MetaCyc 2.7.1.140-RXN; SABIO-RK 3272; BRENDA BR47751
Gene names in square brackets are Swiss-Prot proteins with that EC number.